Organism: Escherichia coli
Category: Protein Pathway / Gene Regulatory; Cellular Response

## Summary
The rph-pyrE operon in E. coli contains two genes. one of which is involved in the production of uridine monophosphate, and the other is non-active due to a frameshift mutation. There are no known activators or repressors of the operon. The first gene, rph, encodes the truncated inactive ribonuclease PH, which is inactivated due to a frameshift mutation in the E. coli strain K12 MG1665, a popular lab strain of the bacteria. This mutation allows the protein to be transcribed and translated, but it is non-functional. If restored to its functional state, the protein is involved in tRNA and rRNA degradation. The second gene, pyrE, encodes orotate phosphoribosyltransferase, an enzyme catalyzes the formation of orotidine 5'-phosphate and diphosphate from orotate and 5-phospho-alpha-D-ribose 1-diphosphate. This is one step of the pathway of the biosynthesis of UMP, an RNA nucleotide.

## Reactions
1. RNA polymerase sigma 70 (rpoC, rpoB, rpoA, rpoD) => RNA polymerase sigma 70 (rpoC, rpoB, rpoA, rpoD) (the change is not specified)
2. RNA polymerase sigma 70 (rpoC, rpoB, rpoA, rpoD) => Promoter + RNA polymerase sigma 70 (rpoC, rpoB, rpoA, rpoD)

## Proteins
DNA-directed RNA polymerase subunit beta (rpoB, P0A8V2); DNA-directed RNA polymerase subunit beta' (rpoC, P0A8T7); RNA polymerase, sigma 70 (sigma D) factor (rpoD, P00579); DNA-directed RNA polymerase subunit alpha (rpoA, P0A7Z4)

## References
PMID 1375912, PMID 8501045, PMID 6207018, PMID 28808133, PMID 7686882, PMID 9278503, PMID 6349999

Pathway: Operon: Ribonuclease & Pyrimidine Biosynthesis (SMP0002235, PW002303)